Regulon: ModE regulon
Organism: Geobacter sulfurreducens PCA
Source: RegPrecise 3
Regulator type: Transcription factor
Regulation mode: repressor (activator)
Size: 4 genes in 1 operons
Method: comparative genomics reconstruction; positions are relative to the first gene's start codon
Biological process: Molybdenum homeostasis
Effector: Molybdate
Regulator family: ModE
Regulator locus tag: GSU2964
Regulog: ModE - Desulfuromonadales

Regulated operons:
- modD-modA-modB-modC. Site: TATCGTTATGTCATGAAGGTTATAGCGTTT at -160 (score 5.8). Genes: modD (GSU2963): Molybdenum transport system protein ModD; modA (GSU2962): Molybdenum ABC transporter, periplasmic molybdenum-binding protein ModA (TC 3.A.1.8.1); modB (GSU2961): Molybdenum transport system permease protein ModB (TC 3.A.1.8.1); modC (GSU2960): Molybdenum transport ATP-binding protein ModC (TC 3.A.1.8.1).
